A biochemical reaction

[Equation]
ATP + 3-Dehydro-L-erythronate <=> ADP + 3-Dehydro-4-phospho-L-erythronate

[Compounds]
- ATP (C00002, C10H16N5O13P3)
- ADP (C00008, C10H15N5O10P2)
- 3-Dehydro-4-phospho-L-erythronate (C21611, C4H7O8P)
- 3-Dehydro-L-erythronate (C21612, C4H6O5)

[Substrate-product pairs]
- 3-Dehydro-4-phospho-L-erythronate / 3-Dehydro-L-erythronate (RC00017)

Name of this reaction: ATP:3-dehydro-L-erythronate 4-phosphotransferase
KEGG reaction R11706

[Enzymes]
- 3-dehydrotetronate 4-kinase (EC 2.7.1.217)

[Orthologs]
- 3-dehydrotetronate 4-kinase (otnK, K21948): E. coli ygbK

[Cross-references]
- RHEA: 52555
